Organism: Homo sapiens
Source: UniProt family, family

Members (4):
- CROCC, CROCC2, CROCCP2, CROCCP3

Category: Rootletin